One subsystem of Published model iMO1056, a genome-scale metabolic model of Pseudomonas aeruginosa PAO1: 1 reaction and 1 gene.
The model file names no subsystems; reactions are grouped by the subsystem or pathway that their identifiers have in BiGG, VMH, KEGG or MetaCyc, so a group may be only a fragment of its pathway.

- 1,2-Diacylglycerol + ATP -> 1,2-Diacyl-sn-glycerol 3-phosphate + ADP + H+ in the cytosol. diacylglycerol kinase, encoded by dgkA [PA3603].

Subsystem: Cell Wall/Membrane/Envelope Metabolism